Pathway: oxidative phosphorylation
Organism: Aegilops columnaris (Goatgrass) (Triticum columnare)

Class: Energy metabolism

Member: Cytochrome c oxidase subunit 1, gene COX1, UniProt P68540, EC 7.1.1.9
  4 Fe(II)-[cytochrome c] + O2 + 8 H(+)(in) => 4 Fe(III)-[cytochrome c] + 2 H2O + 4 H(+)(out) [RHEA:11436]
  Cofactors: heme, Cu cation
  Location: Mitochondrion inner membrane; Multi-pass membrane protein
  Function: Component of the cytochrome c oxidase, the last enzyme in the mitochondrial electron transport chain which drives oxidative phosphorylation. The respiratory chain contains 3 multisubunit complexes succinate dehydrogenase (complex II, CII), ubiquinol-cytochrome c oxidoreductase (cytochrome b-c1 complex, complex III, CIII) and cytochrome c oxidase (complex IV, CIV), that cooperate to transfer electrons derived from NADH and succinate to molecular oxygen, creating an electrochemical gradient over the inner membrane that drives transmembrane transport and the ATP synthase. Cytochrome c oxidase is the component of the respiratory chain that catalyzes the reduction of oxygen to water. Electrons originating from reduced cytochrome c in the intermembrane space (IMS) are transferred via the dinuclear copper A center (CU(A)) of subunit 2 and heme A of subunit 1 to the active site in subunit 1, a binuclear center (BNC) formed by heme A3 and copper B (CU(B)). The BNC reduces molecular oxygen to 2 water molecules using 4 electrons from cytochrome c in the IMS and 4 protons from the mitochondrial matrix.
  Evidence for the pathway: by similarity
